ZBTB2 (Homo sapiens): relations recorded in PhosphoSitePlus

ZBTB2 has its phosphorylation controlled by ATM [PMID 17478428].